ADAMTS9-AS2 (Homo sapiens): relations recorded in Comparative Toxicogenomics Database

ADAMTS9-AS2 is affected by 4,4'-sulfonyldiphenol [PMID 27685785]; aristolochic acid A [PMID 33212167]; bisphenol A [PMID 27685785]; doxorubicin [PMID 29803840]; propofol [PMID 35238236]; valproic acid [PMID 23179753, 26272509].